1-(2-carboxyphenylamino)-1-deoxy-D-ribulose-5-phosphate carboxy-lyase(cyclizing)
KEGG reaction R03508

Equation:
1-(2-Carboxyphenylamino)-1-deoxy-D-ribulose 5-phosphate <=> Indoleglycerol phosphate + CO2 + H2O

Compounds:
* H2O (C00001, H2O)
* CO2 (C00011, CO2)
* 1-(2-Carboxyphenylamino)-1-deoxy-D-ribulose 5-phosphate (C01302, C12H16NO9P)
* Indoleglycerol phosphate (C03506, C11H14NO6P)

Substrate-product pairs:
* 1-(2-Carboxyphenylamino)-1-deoxy-D-ribulose 5-phosphate / Indoleglycerol phosphate (RC00944)

Pathways:
* Phenylalanine, tyrosine and tryptophan biosynthesis (map00400)
* Metabolic pathways (map01100)
* Biosynthesis of secondary metabolites (map01110)
* Biosynthesis of amino acids (map01230)

Modules:
* Tryptophan biosynthesis, chorismate => tryptophan (M00023)

Enzymes:
* indole-3-glycerol-phosphate synthase (EC 4.1.1.48)

Orthologs:
* indole-3-glycerol phosphate synthase (trpC, K01609): Arabidopsis AT2G04400, AT5G48220
* anthranilate synthase / indole-3-glycerol phosphate synthase (TRP3, K01656): budding yeast TRP3
* indole-3-glycerol phosphate synthase / phosphoribosylanthranilate isomerase (trpCF, K13498): E. coli trpC
* anthranilate synthase / indole-3-glycerol phosphate synthase / phosphoribosylanthranilate isomerase (TRP1, K13501)

Cross-references:
* RHEA: 23479
